sphingosine(1+) (Homo sapiens): relations recorded in HumanCyc
Pathway Commons derived these pairs by rule from the database's reactions. Any PMIDs belong to those reactions, and may not test the pair.

sphingosine(1+) is used to produce N-(omega-hydroxytriacontanoyl)sphingosine; coenzyme A(4-).